One subsystem of Recon3D flux-consistent model, a genome-scale metabolic model of Homo sapiens, version 3.01: 1 reaction and 1 gene.

reaction | equation | compartment | EC | gene rule | PMID
Nucleoside-Triphosphate Diphosphatase | H2O + ATP => H+ + AMP + Diphosphate | mitochondrion | 3.6.1.19 | ITPA | -

Subsystem: Nucleotide metabolism